Candidate Homo sapiens genes, from OCR of the figure and alias matching: STAT2, STAT1, STAT3, TLR9, TLR7, IRF3

Caption: Type III IFN signaling pathway.
Paper: Microbial pathogenesis and type III interferons. Taylor S Cohen, et al. Cytokine Growth Factor Rev. ;29:45-51. PMC4899229, Figure 1
Pathway figure: Type III IFN signaling pathway
